Reaction catalysed:
- 2 glutathione amide + H2O2 = glutathione amide disulfide + 2 H2O
Rhea reactions: 2 glutathione amide + H2O2 = glutathione amide disulfide + 2 H2O (RHEA:27437)

Swiss-Prot proteins (1 in 1 organisms):
- Marichromatium gracile (Chromatium gracile): garA (B3EWI1)

This is EC 1.11.1.17, glutathione amide-dependent peroxidase.
Class: Oxidoreductases (EC 1.-.-.-) > Acting on a peroxide as acceptor (EC 1.11.-.-) > Peroxidases (EC 1.11.1.-)
Comments:
- This enzyme, which has been characterized from the proteobacterium Marichromatium gracile, is a chimeric protein, containing a peroxiredoxin-like N-terminus and a glutaredoxin-like C terminus.
- The enzyme has peroxidase activity toward hydrogen peroxide and several small alkyl hydroperoxides, and is thought to represent an early adaptation for fighting oxidative stress.
- The glutathione amide disulfide produced by this enzyme can be restored to glutathione amide by EC 1.8.1.16.
